role of brca1 brca2 and atr in cancer susceptibility

Organism: Homo sapiens
Source: BioCarta (as imported by the Pathway Interaction Database) atrbrcapathway

Outcomes:
- protein ubiquitination: activated by: BRCA1 {active}
- protein ubiquitination: activated by: FA complex {active}
- protein ubiquitination: activated by: ATR/ATRIP/ATM {active}
- DNA replication termination: activated by: FANCD2/ubiquitin {form 1}
- DNA replication termination: activated by: CHK2 (CHEK2) {active}
- DNA replication termination: activated by: BRCA1 {active}
- DNA replication termination: activated by: p53 (TP53) {active}
- regulation of DNA replication: activated by: BRCA2/Rad51
- regulation of DNA replication: activated by: NBS1/Rad50/Mre11
- regulation of DNA replication: activated by: FANCD2/ubiquitin {form 1}

Steps (the source gives no order; links and order are inferred where one step's product is used by another):

Reaction 1
Inputs: ATR/ATRIP/ATM
Outputs: ATR/ATRIP/ATM {active}
Activated by: the process replication fork arrest
Where:
  ATR/ATRIP/ATM = complex of ATM, ATR, ATRIP (TREX1)
  ATR/ATRIP/ATM {active} = complex of ATM, ATR, ATRIP (TREX1)
Leads to: step 11, step 3, step 5, step 7, step 9, step 10, protein ubiquitination

Reaction 2
Inputs: ATR/ATRIP/ATM
Outputs: ATR/ATRIP/ATM {active}
Enzyme or catalyst: Hus1/Rad1/Rad9/Rad17
Where:
  Hus1/Rad1/Rad9/Rad17 = complex of Hus1, Rad9 (RAD9A), Rad1, Rad17
Leads to: step 11, step 3, step 5, step 7, step 9, step 10, protein ubiquitination

Reaction 3
Inputs: CHK1 (CHEK1)
Outputs: CHK1 (CHEK1) {active}
Enzyme or catalyst: ATR/ATRIP/ATM {active}
Leads to: step 4

Reaction 4
Inputs: p53 (TP53)
Outputs: p53 (TP53) {active}
Enzyme or catalyst: CHK1 (CHEK1) {active}
Leads to: DNA replication termination

Reaction 5
Inputs: BRCA2
Outputs: BRCA2 {active}
Enzyme or catalyst: ATR/ATRIP/ATM {active}
Leads to: step 6

Reaction 6: Complex assembly
Inputs: Rad51 + BRCA2 {active}
Outputs: BRCA2/Rad51
Where:
  BRCA2/Rad51 = complex of BRCA2, Rad51
Leads to: regulation of DNA replication

Reaction 7
Inputs: NBS1 (NBN)
Outputs: NBS1 (NBN) {active}
Enzyme or catalyst: ATR/ATRIP/ATM {active}
Leads to: step 8

Reaction 8: Complex assembly
Inputs: Rad50 + Mre11 + NBS1 (NBN) {active}
Outputs: NBS1/Rad50/Mre11
Where:
  NBS1/Rad50/Mre11 = complex of NBS1 (NBN), Rad50, Mre11
Leads to: regulation of DNA replication

Reaction 9
Inputs: BRCA1
Outputs: BRCA1 {active}
Enzyme or catalyst: ATR/ATRIP/ATM {active}
Leads to: protein ubiquitination, DNA replication termination

Reaction 10
Inputs: CHK2 (CHEK2)
Outputs: CHK2 (CHEK2) {active}
Enzyme or catalyst: ATR/ATRIP/ATM {active}
Leads to: DNA replication termination

Reaction 11
Inputs: Hus1/Rad1/Rad9/Rad17
Outputs: Hus1/Rad1/Rad9/Rad17 {active}
Enzyme or catalyst: ATR/ATRIP/ATM {active}
Where:
  Hus1/Rad1/Rad9/Rad17 {active} = complex of Hus1, Rad9 (RAD9A), Rad1, Rad17

Reaction 12
Inputs: FA complex
Outputs: FA complex {active}
Activated by: the process replication fork arrest
Where:
  FA complex = complex of FAE (FANCE), FAG (FANCG), FAC (FANCC), FAF (FANCF), FAA (FANCA)
  FA complex {active} = complex of FAE (FANCE), FAG (FANCG), FAC (FANCC), FAF (FANCF), FAA (FANCA)
Leads to: protein ubiquitination

Members (22): ATM, ATR, BRCA1, BRCA2, CHEK1, CHEK2, FANCA, FANCC, FANCD2, FANCE, FANCF, FANCG, HUS1, MRE11, NBN, RAD1, RAD17, RAD50, RAD51, RAD9A, TP53, TREX1